doramectin
Mus musculus, Comparative Toxicogenomics Database, MeSH C084101

Doramectin results in decreased expression of protein:
- Abcb1a, Actb, Tubb3 (PMID 19879343)

Doramectin results in decreased activity of protein:
- Abcb1a (PMID 17134887)
- Ano1 (PMID 32201246)

Effects on cell and tissue processes:
- doramectin inhibits the reaction [ANO1 protein results in increased chloride transmembrane transport], in CHO Cells (PMID 32201246)
- doramectin inhibits the reaction [ANO1 protein results in increased chloride transmembrane transport], in Lung, Cell Line, Tumor (PMID 32201246)
- doramectin results in increased negative regulation of cell migration, in Lung, Cell Line, Tumor (PMID 32201246)
- doramectin results in increased negative regulation of cell population proliferation, in Lung, Cell Line, Tumor (PMID 32201246)
- doramectin results in increased positive regulation of apoptotic process, in Lung, Cell Line, Tumor (PMID 32201246)
